ic_1306: siderophore biosynthesis
Organism: Escherichia coli CFT073
1 reaction and 1 gene.

1. Salicylate synthase, EC 4.2.99.21
   Isochorismate => Pyruvate + Salicylate  (cytosol)
   Genes: C_RS11480
   Rhea 27875, 27876; KEGG R06602; MetaNetX MNXR104269